CCNL1 (Homo sapiens): relations recorded in Comparative Toxicogenomics Database
Gene-to-gene relations here were derived automatically, often by joining two papers through a shared chemical. They need not mean that one gene acts on the other.

CCNL1 is affected by (-)-epigallocatechin 3-gallate [PMID 22079256]; 2,2',4,4'-Tetrabromodiphenyl ether [PMID 19095052]; 2,2',5,5'-tetrachlorobiphenyl [PMID 36804509]; 2,3,7,8-tetrachlorodibenzodioxine [PMID 21570461, 22298810]; 2-methylcholine [PMID 21179406]; CGP 52608 [PMID 28238834]; FR900359 [PMID 37730182]; Lactic Acid [PMID 30851411]; N(alpha)-methyl-L-tryptophan [PMID 31054353]; Rosiglitazone [PMID 17639046]; Silver [PMID 26014281]; Vincristine [PMID 23649840]; Vitamin E [PMID 19244175]; Zinc deficiency [PMID 18593933]; acetaldehyde [PMID 23416264]; acrolein [PMID 32699268]; aflatoxin B1 [PMID 27153756]; all-trans-retinoic acid [PMID 33167477]; alpha-pinene [PMID 32699268]; benzo[a]pyrene [PMID 27901495]; bisphenol A [PMID 29275510, 32156529]; butanal [PMID 26079696]; caffeine [PMID 35688186]; copper(II) sulfate [PMID 19549813]; coumarin [PMID 35688186].
CCNL1 is affected by crocidolite asbestos [PMID 18687144]; cyclosporin A [PMID 20106945, 25562108]; formaldehyde [PMID 17938736, 20655997, 23649840]; leflunomide [PMID 19751817, 28988120]; methyl methanesulfonate [PMID 23649840]; methylisothiazolinone [PMID 31629900]; methylmercury chloride [PMID 28001369]; mono(2-ethyl-5-oxohexyl) phthalate [PMID 34478338]; ozone [PMID 32699268, 35430440]; paracetamol [PMID 21420995, 22230336, 33387578]; potassium chromate [PMID 22079256]; silicon dioxide [PMID 19073995, 25351596]; valproic acid [PMID 15799026, 19136453, 20546886, 21427059, 23179753, 25979313 and 1 more]; volatile organic compound [PMID 32699268].
CCNL1 is in a complex with RORA.